A compound

Properties
  Formula: C28H48O2
  Exact mass: 416.3654
  Mol weight: 416.6795

Reactions
  this compound + Oxygen + NADPH <=> Cathasterone + NADP+ + H2O (R07430, EC 1.14.13.-)
  6alpha-Hydroxycampestanol <=> this compound (R07468)

Pathways
  Brassinosteroid biosynthesis (map00905)
  Metabolic pathways (map01100)
  Biosynthesis of secondary metabolites (map01110)

Classification
  Lipids > ST  Sterol lipids > ST01 Sterols > ST0103 Ergosterols and C24-methyl derivatives
  Phytochemical compounds > Terpenoids > Steroids > Ergostane

The compound described above: 6-Oxocampestanol
KEGG compound C15789

Cross-references
  PubChem: 47205114
  ChEBI: 181387 20747
  LIPIDMAPS: LMST01030133
  KNApSAcK: C00007273
  NIKKAJI: J678.298A
